L-Galactonate (cpd14659) in ModelSEED biochemistry

formula C6H11O7, charge -1, mass 195.0; SMILES O=C([O-])[C@@H](O)[C@H](O)[C@H](O)[C@@H](O)CO; InChIKey RGHNJXZEOKUKBD-RSJOWCBRSA-M

Synonyms: L-Galactonic acid; aldehydo-L-galactonate; galactonate

KEGG C15930; MetaCyc CPD0-1083; ChEBI 53071; BiGG galctn__L

Formed in:
- H2O + L-Galactono-1,4-lactone => H+ + L-Galactonate (rxn07495, EC 3.1.1.-)
- H+ [outside] + L-Galactonate [outside] <=> H+ [inside] + L-Galactonate [inside] (rxn08576)
- L-Galactonate [inside] <=> L-Galactonate [outside] (rxn08577)
- NADH + H+ + D-Galacturonate <=> NAD + L-Galactonate (rxn21751)
Consumed in:
- NADP + L-Galactonate <=> NADPH + H+ + D-Galacturonate (rxn07491, EC 1.1.1.-, 1.1.1.365)
- NAD + L-Galactonate <=> NADH + H+ + D-Tagaturonate (rxn08575, EC 1.1.1.414)
- NADP + L-Galactonate <=> NADPH + H+ + galacturonate (rxn15697, EC 1.1.1.-)
- L-Galactonate => H2O + 2-keto-3-deoxy-L-galactonate (rxn21749, EC 4.2.1.146)
- H+ + L-Galactonate <=> H2O + L-galactono-1,5-lactone (rxn46880)